Glycolysis in Escherichia coli (strain UTI89 / UPEC)

Class: Carbohydrate degradation

Sub-pathway: D-glyceraldehyde 3-phosphate and glycerone phosphate from D-glucose
Step 2 of 4: Glucose-6-phosphate isomerase, gene pgi (UTI89_C4593), UniProt Q1R3R3, EC 5.3.1.9
  alpha-D-glucose 6-phosphate = beta-D-fructose 6-phosphate [RHEA:11816]
  Location: Cytoplasm
  Function: Catalyzes the reversible isomerization of glucose-6-phosphate to fructose-6-phosphate.
  Evidence for the pathway: by sequence model

Sub-pathway: D-glyceraldehyde 3-phosphate from glycerone phosphate
Step 1 of 1: Triosephosphate isomerase, gene tpiA (UTI89_C4503), UniProt Q1R3Z9, EC 5.3.1.1
  D-glyceraldehyde 3-phosphate = dihydroxyacetone phosphate [RHEA:18585]
  Location: Cytoplasm
  Function: Involved in the gluconeogenesis. Catalyzes stereospecifically the conversion of dihydroxyacetone phosphate (DHAP) to D-glyceraldehyde-3-phosphate (G3P).
  Evidence for the pathway: by sequence model

Sub-pathway: pyruvate from D-glyceraldehyde 3-phosphate
Step 3 of 5: Probable phosphoglycerate mutase GpmB, gene gpmB (UTI89_C5168), UniProt Q1R246, EC 5.4.2.-
  (2R)-2-phosphoglycerate = (2R)-3-phosphoglycerate [RHEA:15901]
  Evidence for the pathway: by sequence model
Step 4 of 5: Enolase, gene eno (UTI89_C3148), UniProt Q1R7R4, EC 4.2.1.11
  (2R)-2-phosphoglycerate = phosphoenolpyruvate + H2O [RHEA:10164]
  Cofactors: Mg(2+)
  Location: Cytoplasm. Secreted. Cell surface
  Function: Catalyzes the reversible conversion of 2-phosphoglycerate (2-PG) into phosphoenolpyruvate (PEP). It is essential for the degradation of carbohydrates via glycolysis.
  Evidence for the pathway: by sequence model
